A human disease entry

Genes:
  (TBHS1) SPECC1L (sperm antigen with calponin homology and coiled-coil domains 1 like)
  (TBHS2) CDH11 (cadherin 11)

Pathways:
  Cadherin signaling (hsa04519)

Networks:
  Cadherin signaling (nt06549)

The disease described above: Teebi hypertelorism syndrome
KEGG disease H02853
Category: Congenital malformation

Teebi hypertelorism syndrome (TBHS) is a rare craniofacial disorder characterized by hypertelorism, prominent forehead, short nose with broad or depressed nasal root. Some cases of TBHS have been attributed to SPECC1L mutations. SPECC1L encodes a novel cross-linking protein that interacts between the microtubules and actin cytoskeleton systems as well as plays a role in cell migration and adhesion. Recently, TBHS due to mutations in CDH11 has been reported. It has been demonstrated that CHD11 is involved in focal adhesion and actin cytoskeleton organization.

Classification:
  Human diseases in ICD-11 classification > 20 Developmental anomalies > Multiple developmental anomalies or syndromes > LD24  Syndromes with skeletal anomalies as a major feature
  Pathway-based classification of diseases > Cellular processes > nt06549  Cadherin signaling

Cross-references:
  ICD-11: LD24.GY
  OMIM: 145420 619736

References:
  Zhang T et al. A novel SPECC1L mutation causing Teebi hypertelorism syndrome: Expanding phenotypic and genetic spectrum. Eur J Med Genet 63:103851 (2020) doi:10.1016/j.ejmg.2020.103851
  Li D et al. Pathogenic variants in CDH11 impair cell adhesion and cause Teebi hypertelorism syndrome. Hum Genet 140:1061-1076 (2021) doi:10.1007/s00439-021-02274-3
